hydroxyversicolorone (cpd22588) in ModelSEED biochemistry

formula C20H15O8, charge -1, mass 384.0; SMILES CC(=O)CCC1=c2c(cc3c(O)c4c(c(O)c3c2O)C(=O)[CH-]C(=O)C=4)OC1O; InChIKey PBOPPWHIJUCHMA-UHFFFAOYSA-N

MetaCyc CPD-10168

Formed in:
- NADPH + O2 + (1'S,5'S)-averufin => H2O + NADP + hydroxyversicolorone (rxn25612)
- O2 + Reduced flavin + (1'S,5'S)-averufin <=> H2O + 2 H+ + Flavin + hydroxyversicolorone (rxn46407)
Consumed in:
- NADPH + O2 + H+ + hydroxyversicolorone => H2O + NADP + 3-(2-(acetyloxy)ethyl)-2,3-dihydro-2,4,6,8-tetrahydroxyanthra(2,3-b)furan-5,10-dione (rxn25614)
- NADPH + H+ + hydroxyversicolorone <=> NADP + versicolorone (rxn25616)